SNR44 (SGD:S000006504)
GO-CAM causal activity model. Organism: Saccharomyces cerevisiae S288C.

Annotated activities:
- SNR44 acts in rRNA pseudouridine synthesis [mutant phenotype: PMID 15923376]
- SNR44 has rRNA pseudouridylation guide activity [mutant phenotype: PMID 15923376]
Other statements:
- SNR44 (located in nucleolus) [curator inference: PMID 15306656]
- SNR44 (part of box H/ACA snoRNP complex) [physical interaction: PMID 15923376]